Histone Deacetylase Inhibitors
Rattus norvegicus, Comparative Toxicogenomics Database, MeSH D056572

Histone Deacetylase Inhibitors results in decreased expression of protein:
- Ppargc1a, Sirt3 (PMID 31251943)

Interactions in context:
- Histone Deacetylase Inhibitors inhibits the reaction [icariin inhibits the reaction [Rotenone results in decreased expression of PPARGC1A protein]] (PMID 31251943)
- Histone Deacetylase Inhibitors inhibits the reaction [icariin inhibits the reaction [Rotenone results in decreased expression of SIRT3 protein]] (PMID 31251943)

Effects on cell and tissue processes:
- Histone Deacetylase Inhibitors inhibits the reaction [icariin inhibits the reaction [Rotenone results in decreased aerobic respiration]], in PC12 Cells (PMID 31251943)
- Histone Deacetylase Inhibitors results in decreased aerobic respiration, in PC12 Cells (PMID 31251943)
- Histone Deacetylase Inhibitors inhibits the reaction [icariin inhibits the reaction [Rotenone results in decreased cell redox homeostasis]], in PC12 Cells (PMID 31251943)
- Histone Deacetylase Inhibitors inhibits the reaction [icariin inhibits the reaction [Rotenone results in increased glutathione metabolic process]], in PC12 Cells (PMID 31251943)
- Histone Deacetylase Inhibitors inhibits the reaction [icariin inhibits the reaction [[Rotenone results in increased glutathione metabolic process] which results in increased oxidation of Glutathione]], in PC12 Cells (PMID 31251943)
- Histone Deacetylase Inhibitors results in increased glutathione metabolic process, in PC12 Cells (PMID 31251943)
- [Histone Deacetylase Inhibitors results in increased glutathione metabolic process] which results in increased oxidation of Glutathione, in PC12 Cells (PMID 31251943)
- Histone Deacetylase Inhibitors inhibits the reaction [icariin inhibits the reaction [Rotenone results in increased negative regulation of cell population proliferation]], in PC12 Cells (PMID 31251943)
- Histone Deacetylase Inhibitors results in increased negative regulation of cell population proliferation, in PC12 Cells (PMID 31251943)
- Histone Deacetylase Inhibitors inhibits the reaction [icariin inhibits the reaction [Rotenone results in increased negative regulation of superoxide dismutase activity]], in PC12 Cells (PMID 31251943)
- Histone Deacetylase Inhibitors results in increased negative regulation of superoxide dismutase activity, in PC12 Cells (PMID 31251943)
- Histone Deacetylase Inhibitors inhibits the reaction [icariin inhibits the reaction [Rotenone results in increased positive regulation of reactive oxygen species biosynthetic process]], in PC12 Cells (PMID 31251943)
- Histone Deacetylase Inhibitors promotes the reaction [Rotenone results in increased positive regulation of reactive oxygen species biosynthetic process], in PC12 Cells (PMID 31251943)
- Histone Deacetylase Inhibitors results in increased positive regulation of reactive oxygen species biosynthetic process, in PC12 Cells (PMID 31251943)
